Pathway: L-rhamnose degradation
Organism: Shigella sonnei (strain Ss046)

Class: Carbohydrate degradation

Sub-pathway: glycerone phosphate from L-rhamnose
Step 1 of 3: L-rhamnose isomerase, gene rhaA (SSON_4073), UniProt Q3YV73, EC 5.3.1.14
  L-rhamnopyranose = L-rhamnulose [RHEA:23160]
  Cofactors: Mn(2+)
  Location: Cytoplasm
  Function: Catalyzes the interconversion of L-rhamnose and L-rhamnulose.
  Evidence for the pathway: by sequence model
Step 2 of 3: Rhamnulokinase, gene rhaB (SSON_4074), UniProt Q3YV72, EC 2.7.1.5
  L-rhamnulose + ATP = L-rhamnulose 1-phosphate + ADP + H(+) [RHEA:20117]
  Cofactors: Mg(2+)
  Evidence for the pathway: by sequence model
Step 3 of 3: Rhamnulose-1-phosphate aldolase, gene rhaD (SSON_4072), UniProt Q3YV74, EC 4.1.2.19
  L-rhamnulose 1-phosphate = (S)-lactaldehyde + dihydroxyacetone phosphate [RHEA:19689]
  Cofactors: Zn(2+)
  Location: Cytoplasm
  Function: Catalyzes the reversible cleavage of L-rhamnulose-1-phosphate to dihydroxyacetone phosphate (DHAP) and L-lactaldehyde.
  Evidence for the pathway: by sequence model
